Enzyme: GSK3A (glycogen synthase kinase 3 alpha)
Organism: Homo sapiens
Source: iPTMnet

Substrates (phosphorylation sites) (18):
- ARHGAP31 (Rho GTPase activating protein 31): T789 (neXtProt); PMID 17158447
- CAMKK2 (calcium/calmodulin dependent protein kinase kinase 2): S129 (SIGNOR); S133 (SIGNOR); S137 (SIGNOR); PMID 22778263
- CREM (cAMP responsive element modulator): S83 (HPRD); PMID 8404858
- EIF2B5 (eukaryotic translation initiation factor 2B subunit epsilon): S540 (HPRD); S544 (HPRD); S540 (SIGNOR); PMID 11500362, 9468292, 15302935, 18088087, 18452278, 18669648, 18691976, 18707149, 19007248, 19413330, 19651622, 19664994 and 2 more
- GATA6 (GATA binding protein 6): S37 (SIGNOR); PMID 27273097
- GPSM3 (G protein signaling modulator 3): S35 (SIGNOR); PMID 22843681
- GSK3A (glycogen synthase kinase 3 alpha): S278 (HPRD); Y279 (HPRD); Y279 (neXtProt); Y279 (SIGNOR); PMID 17192257, 15592455, 17389395, 18088087, 18452278, 18767875, 19413330, 19415658, 19664994, 20080974, 18701488
- GYS1 (glycogen synthase 1): S641 (SIGNOR); PMID 14593110
- HSF1 (heat shock transcription factor 1): S303 (HPRD); PMID 12665592, 18212344, 18669648, 19413330, 19651622, 19664994, 20068231, 20166139
- JUN (Jun proto-oncogene, AP-1 transcription factor subunit): S243 (SIGNOR); S249 (SIGNOR); T239 (SIGNOR); PMID 1846781
- MAFA (MAF bZIP transcription factor A): S49 (SIGNOR); S61 (SIGNOR); T53 (SIGNOR); T57 (SIGNOR); PMID 18042454
- MAPT (microtubule associated protein tau): S235 (HPRD); S266 (HPRD); S324 (HPRD); S173 (neXtProt); T152 (neXtProt); T176 (neXtProt); S713 (neXtProt); S721 (neXtProt); S579 (SIGNOR); S641 (SIGNOR); PMID 7706316, 7931292, 17229088, 20080974, 9771888
- MCL1 (MCL1 apoptosis regulator, BCL2 family member): S159 (HPRD); T163 (HPRD); S159 (SIGNOR); PMID 16543145
- MITF (melanocyte inducing transcription factor): S405 (SIGNOR); PMID 10587587
- PKD2 (polycystin 2, transient receptor potential cation channel): S76 (SIGNOR); PMID 16551655
- PTK2 (protein tyrosine kinase 2): S722 (neXtProt); PMID 15975092
- SFPQ (splicing factor proline and glutamine rich): T687 (SIGNOR); PMID 20932480
- UNG (uracil DNA glycosylase): S64 (SIGNOR); T60 (SIGNOR); PMID 27875297
